One subsystem of iAM_Pk459, a genome-scale metabolic model of Plasmodium knowlesi strain H: 1 reaction and 2 genes.
The model file names no subsystems; reactions are grouped by the subsystem or pathway that their identifiers have in BiGG, VMH, KEGG or MetaCyc, so a group may be only a fragment of its pathway.

1. DNA (cytosine-5-)-methyltransferase, EC 2.1.1.37
   S-Adenosyl-L-methionine + DNA <-> S-Adenosyl-L-homocysteine + DNA 5-methylcytosine + H+  (cytosol)
   Genes: PKNH_0211900 or PKNH_1403300

Subsystem: Amino acid metabolism: Cysteine and Methionine metabolism